A KEGG ortholog group

[Functional classification]
* KEGG Orthology (KO) > Not Included in Pathway or Brite > Unclassified: genetic information processing > Viral proteins

Name of this ortholog: Phycodnaviridae exonuclease
KEGG ortholog K27552
